Possible Homo sapiens genes, matched automatically to the figure's text: GRN, GHRL, UTS2, CALCR, ATR, AFP, PTAFR, HT, PMCH, TH, NPFF, NPY, LHB, PTH, APELA, DAP, SCT, VIP, GHR, LEP, TACR2, GAL, TACR3, PRL

Caption: Neuroactive ligand-receptor interaction signaling pathway. The genes with a five-pointed star are potential targets for Shan-Zhu-Yu in treating depression predicted by network pharmacology.
Paper: Mode of Action of Shan-Zhu-Yu (Cornus officinalis Sieb. et Zucc.) in the Treatment of Depression Based on Network Pharmacology. Ping Liu, et al. Evid Based Complement Alternat Med. 2020;2020:8838888. PMC7704135, Figure 5
Pathway figure: Neuroactive ligand-receptor interaction signaling pathway
